Automatic matches of the figure's words to Homo sapiens gene names (unchecked): BRAF, AN, TH, BAD
Automatic matches of the figure's words to Mus musculus gene names (unchecked): 106821731, Od, Braf, Bey, Th, ag, ap, Bad, Span

Caption: Red fill indicates genes positively correlated with lesion burden.
Paper: Hepatic transcript signatures predict atherosclerotic lesion burden prior to a 2-year high cholesterol, high fat diet challenge. Sobha Puppala, et al. PLoS One. 2022;17(8):e0271514. PMC9352111, F4
Pathway figure: Opioid signaling pathway: Males 7-week green module
